A lipid-related gene of Mus musculus (LIPID MAPS Proteome Database).

EC Number: 1.1.5.3
Catalytic Activity: sn-glycerol 3-phosphate + a quinone = glycerone phosphate + a quinol.
Cofactor: Name=FAD; Xref=ChEBI:CHEBI:57692;
Enzyme Regulation: Calcium-binding enhance the activity of the enzyme.
Pathway: Polyol metabolism; glycerol degradation via glycerol kinase pathway; glycerone phosphate from sn-glycerol 3-phosphate (anaerobic route): step 1/1.
Similarity: Belongs to the FAD-dependent glycerol-3-phosphate dehydrogenase family. {ECO:0000305}.
Similarity: Contains 2 EF-hand domains. {ECO:0000255 PROSITE- ProRule:PRU00448}.
Subcellular Location: Mitochondrion inner membrane.
KEGG pathways: Glycerophospholipid metabolism
BioCyc pathways: aerobic respiration -- electron donors reaction list; glycerol-3-phosphate shuttle
GO function: calcium ion binding (IEA); sn-glycerol-3-phosphate:ubiquinone-8 oxidoreductase activity (IEA)
GO process: camera-type eye development (IGI); gluconeogenesis (IMP); glycerol-3-phosphate metabolic process (IMP); glycerol catabolic process (IEA); multicellular organism growth (IGI)
GO component: glycerol-3-phosphate dehydrogenase complex (TAS); mitochondrial inner membrane (IDA); mitochondrion (IDA)
Domains: EF-Hand 1, calcium-binding site; EF-hand domain; EF-hand domain pair; FAD dependent oxidoreductase; FAD-dependent glycerol-3-phosphate dehydrogenase

Together, these records describe Gpd2, glycerol phosphate dehydrogenase 2, mitochondrial (Mus musculus).